Category: potassium
Organism: Homo sapiens
Source: Almen2009, functional category of intercellular communication
Parent category: ion channel

Members (34):
- KCNA10, KCNA2, KCNA3, KCNA4, KCNA5, KCNA6, KCNA7, KCNB1, KCNB2, KCNC2, KCNC3, KCNC4, KCND1, KCND3, KCNF1, KCNG1, KCNG3, KCNG4, KCNH1, KCNH2, KCNH3, KCNH4, KCNH5, KCNH6, KCNH7, KCNH8, KCNQ1, KCNQ3, KCNQ4, KCNS1, KCNS2, KCNS3, KCNV1, KCNV2